(-)-hedycaryol (cpd34680) in ModelSEED biochemistry

formula C15H26O, charge 0, mass 222.37; SMILES C/C1=C/C[C@@H](C(C)(C)O)CC/C(C)=C/CC1; InChIKey SDMLCXJKAYFHQM-XHUXJQKKSA-N

Synonyms: (1E,4Z,7S)-germacra-1(10),4-dien-11-ol; (2Z,6E)-hedycaryol

MetaCyc CPD-20327

Formed in:
- H2O + Farnesyldiphosphate => PPi + (-)-hedycaryol (rxn47972, EC 4.2.3.187)
- elemol => (-)-hedycaryol (rxn59564)